TUBB2B: innate immunity interactions
Curated in InnateDB. Organism: Homo sapiens.

- TUBB2B interacts with CACNA1A (physical association). affinity chromatography technology, PMID 21078624; pull down, epithelial cell, embryonic kidney cell line, PMID 21078624